Reaction: Coenzyme A + 3-Hydroxy-3-methylglutaryl-CoA <-> H2O + Acetyl-CoA + Acetoacetyl-CoA (SABIO-RK)

Enterococcus faecalis: hydroxymethylglutaryl-CoA synthase (EC 2.3.3.10), mvaS (Q9FD71). Source: Enterococcus faecalis 3-hydroxy-3-methylglutaryl coenzyme A synthase, an enzyme of isopentenyl diphosphate biosynthesis (PMID 12107122).
  - Acetyl-CoA + Acetoacetyl-CoA + H2O => Coenzyme A + 3-Hydroxy-3-methylglutaryl-CoA; recombinant; pH 9.75, 37 °C; Vmax 0.0001667 mol s^-1 g^-1, Km(Acetoacetyl-CoA) 1e-05 M, concentration(Acetyl-CoA) 0.0005 M, concentration(Acetoacetyl-CoA) 2e-05 M
  - Acetyl-CoA + Acetoacetyl-CoA + H2O => 3-Hydroxy-3-methylglutaryl-CoA + Coenzyme A; recombinant; pH 9.75, 37 °C; concentration(Acetoacetyl-CoA) 2e-05 M, Vmax 0.0001667 mol s^-1 g^-1, concentration(Acetyl-CoA) 0.0005 M, Km(Acetyl-CoA) 0.00035 M
Enterococcus faecalis: hydroxymethylglutaryl-CoA synthase (EC 2.3.3.10), mvaS (Q9FD71). Source: A structural limitation on enzyme activity: the case of HMG-CoA synthase (PMID 17128980).
  - Acetoacetyl-CoA + Acetyl-CoA + H2O => Coenzyme A + 3-Hydroxy-3-methylglutaryl-CoA
  values for mutant A110G, pH 9.75, 37.0 °C: Km(Acetoacetyl-CoA) 1.8e-05 M, Km(Acetyl-CoA) 0.00059 M, kcat/Km(Acetyl-CoA) 1.72e+06 M^-1 s^-1
Gallus gallus: hydroxymethylglutaryl-CoA synthase (EC 2.3.3.10), HMGCS1 (P23228). Source: 3-Hydroxy-3-methylglutaryl-CoA synthase: participation of invariant acidic residues in formation of the acetyl-S-enzyme reaction intermediate (PMID 11087424).
  - Acetyl-CoA + H2O + Acetoacetyl-CoA => 3-Hydroxy-3-methylglutaryl-CoA + Coenzyme A; recombinant; pH 8.2, 30 °C; Km(Acetoacetyl-CoA) 1.19e-06 ± 1.2e-07 M, Vmax 7.333e-05 ± 6.5e-06 katal g^-1, Km(Acetyl-CoA) 0.00029 ± 2.2e-05 M, concentration(Acetyl-CoA) 0.0002 M, concentration(Acetoacetyl-CoA) 2e-05 M
  - H2O + Acetyl-CoA + Acetoacetyl-CoA => Coenzyme A + 3-Hydroxy-3-methylglutaryl-CoA
  - Acetyl-CoA + H2O + Acetoacetyl-CoA => Coenzyme A + 3-Hydroxy-3-methylglutaryl-CoA
  - Acetyl-CoA + Acetoacetyl-CoA + H2O => 3-Hydroxy-3-methylglutaryl-CoA + Coenzyme A
  - Acetoacetyl-CoA + Acetyl-CoA + H2O => Coenzyme A + 3-Hydroxy-3-methylglutaryl-CoA
  - Acetyl-CoA + Acetoacetyl-CoA + H2O => Coenzyme A + 3-Hydroxy-3-methylglutaryl-CoA
  - Acetyl-CoA + H2O + Acetoacetyl-CoA => 3-Hydroxy-3-methylglutaryl-CoA + Coenzyme A
Gallus gallus: hydroxymethylglutaryl-CoA synthase (EC 2.3.3.10), HMGCS1 (P23228). Source: The influence of conserved aromatic residues in 3-hydroxy-3-methylglutaryl-CoA synthase (PMID 12743118).
  - Acetyl-CoA + Acetoacetyl-CoA + H2O => Coenzyme A + 3-Hydroxy-3-methylglutaryl-CoA
  - H2O + Acetyl-CoA + Acetoacetyl-CoA => Coenzyme A + 3-Hydroxy-3-methylglutaryl-CoA
  - Acetyl-CoA + H2O + Acetoacetyl-CoA => 3-Hydroxy-3-methylglutaryl-CoA + Coenzyme A
  - Acetyl-CoA + Acetoacetyl-CoA + H2O => 3-Hydroxy-3-methylglutaryl-CoA + Coenzyme A
  - H2O + Acetyl-CoA + Acetoacetyl-CoA => 3-Hydroxy-3-methylglutaryl-CoA + Coenzyme A
  - H2O + Acetoacetyl-CoA + Acetyl-CoA => Coenzyme A + 3-Hydroxy-3-methylglutaryl-CoA
  - Acetyl-CoA + H2O + Acetoacetyl-CoA => Coenzyme A + 3-Hydroxy-3-methylglutaryl-CoA
  values for mutant Y130L, pH 8.2, 30.0 °C: Km(Acetoacetyl-CoA) 3.3e-06 M, Km(Acetyl-CoA) 0.000992 M
  values for mutant Y163L, pH 8.2, 30.0 °C: Km(Acetyl-CoA) 0.0002 M
  values for mutant F204L, pH 8.2, 30.0 °C: Km(Acetoacetyl-CoA) 0 M, Km(Acetyl-CoA) 0.00026 M
  values for mutant Y225L, pH 8.2, 30.0 °C: Km(Acetyl-CoA) 0.000125 M
  values for mutant Y346L, pH 8.2, 30.0 °C: Km(Acetyl-CoA) 0.000604 M
  values for mutant Y376L, pH 8.2, 30.0 °C: Km(Acetoacetyl-CoA) 3.1e-06 M, Km(Acetyl-CoA) 0.000604 M
  values for mutant Y130F, pH 8.2, 30.0 °C: Km(Acetyl-CoA) 0.000565 M
  values for mutant Y376F, pH 8.2, 30.0 °C: Km(Acetyl-CoA) 0.000307 M
Gallus gallus: hydroxymethylglutaryl-CoA synthase (EC 2.3.3.10), HMGCS1 (P23228). Source: Utility of acetyldithio-CoA in detecting the influence of active site residues on substrate enolization by 3-hydroxyl-3-methylglutaryl-CoA synthase (PMID 15247244).
  - Acetoacetyl-CoA + Acetyl-CoA + H2O => 3-Hydroxy-3-methylglutaryl-CoA + Coenzyme A; tissue liver
  - Acetoacetyl-CoA + Acetyl-CoA + H2O => Coenzyme A + 3-Hydroxy-3-methylglutaryl-CoA; tissue liver; recombinant; pH 8, 30 °C; concentration(Acetyl-CoA) 0 to 0.0001 M, concentration(unknown compound) 0.02 mg/ml, specific enz. activity 1.667e-05 ± 1.667e-06 katal g^-1, Km(Acetyl-CoA) 1.1e-05 ± 2e-06 M, Vmax 2.667e-07 ± 5e-08 katal g^-1
  - H2O + Acetoacetyl-CoA + Acetyl-CoA => 3-Hydroxy-3-methylglutaryl-CoA + Coenzyme A; tissue liver; inhibited by Acetyldithio-CoA; rate law Competitive inhibition; recombinant; pH 8.2, 30 °C; concentration(Acetyl-CoA) 0.000133 to 0.0015 M, concentration(Acetyldithio-CoA) 0 to 0.0001 M, Ki(Acetyldithio-CoA) 2.8e-05 ± 2.6e-06 M, concentration(Acetoacetyl-CoA) 2e-05 M
Gallus gallus: hydroxymethylglutaryl-CoA synthase (EC 2.3.3.10), HMGCS1 (P23228). Source: Evidence for the interaction of avian 3-hydroxy-3-methylglutaryl-CoA synthase histidine 264 with acetoacetyl-CoA (PMID 8755743).
  - Acetoacetyl-CoA + Acetyl-CoA + H2O => Coenzyme A + 3-Hydroxy-3-methylglutaryl-CoA; tissue liver; rate law Ping Pong Bi Bi; recombinant; pH 8.2, 30 °C; Vmax 7.383e-05 katal g^-1, Km(Acetyl-CoA) 0.000294 M, concentration(Acetoacetyl-CoA) 2e-05 M, concentration(Acetyl-CoA) 2.5e-05 to 0.001 M
  - Acetyl-CoA + H2O + Acetoacetyl-CoA => Coenzyme A + 3-Hydroxy-3-methylglutaryl-CoA; tissue liver
  - H2O + Acetyl-CoA + Acetoacetyl-CoA => 3-Hydroxy-3-methylglutaryl-CoA + Coenzyme A; tissue liver
  - Acetoacetyl-CoA + H2O + Acetyl-CoA => 3-Hydroxy-3-methylglutaryl-CoA + Coenzyme A; tissue liver
  - Acetyl-CoA + H2O + Acetoacetyl-CoA => 3-Hydroxy-3-methylglutaryl-CoA + Coenzyme A; tissue liver
  - H2O + Acetyl-CoA + Acetoacetyl-CoA => 3-Hydroxy-3-methylglutaryl-CoA + Coenzyme A; tissue liver; rate law Ping Pong Bi Bi; recombinant; pH 8.2, 30 °C; concentration(Acetyl-CoA) 0.0002 M, Km(Acetoacetyl-CoA) 8.5e-07 M, concentration(Acetoacetyl-CoA) 2e-07 to 4e-06 M
  - Acetyl-CoA + Acetoacetyl-CoA + H2O => 3-Hydroxy-3-methylglutaryl-CoA + Coenzyme A; tissue liver
  - Acetoacetyl-CoA + Acetyl-CoA + H2O => Coenzyme A + 3-Hydroxy-3-methylglutaryl-CoA; tissue liver
Mus musculus: hydroxymethylglutaryl-CoA synthase (EC 2.3.3.10), Hmgcs2 (P54869). Source: SIRT5 regulates the mitochondrial lysine succinylome and metabolic networks (PMID 24315375).
  - Acetyl-CoA + H2O + Acetoacetyl-CoA => Coenzyme A + 3-Hydroxy-3-methylglutaryl-CoA; tissue liver; rate law Michaelis-Menten; recombinant; pH 8; Vmax 9.833e-07 ± 7.667e-08 mol s^-1 g^-1, Km(Acetyl-CoA) 0.0004596 ± 8.6e-05 M, concentration(Acetoacetyl-CoA) 1e-05 M, concentration(unknown compound) 0.005 mg/ml, concentration(Acetyl-CoA) 5e-05 to 0.0016 M